Left side:
- 2,3-dihydroxybenzoyl-5'-AMP [2,3-dihydroxybenzoyl 5'-adenylate(1−)]: CHEBI:57417; formula C17H17N5O10P, charge -1; SMILES Nc1ncnc2c1ncn2[C@@H]1O[C@H](COP(=O)([O-])OC(=O)c2cccc(O)c2O)[C@@H](O)[C@H]1O
- holo-[ACP]: GENERIC:9685; reactive part O-(pantetheine-4'-phosphoryl)-L-serine residue (CHEBI:64479)
Right side:
- 2,3-dihydroxybenzoyl-[ACP]: GENERIC:19024; reactive part O-[S-2,3-dihydroxybenzoylpantetheine-4'-phosphoryl]-L-serine residue (CHEBI:90610)
- AMP [adenosine 5'-monophosphate(2−)]: CHEBI:456215; formula C10H12N5O7P, charge -2; SMILES Nc1ncnc2c1ncn2[C@@H]1O[C@H](COP(=O)([O-])[O-])[C@@H](O)[C@H]1O
- H(+) [hydron]: CHEBI:15378; formula H, charge 1; SMILES [H+]
Reaction SMILES (left to right): NC1=NC=NC2=C1N=CN2[C@@H]1O[C@H](COP(=O)([O-])OC(=O)C2=C(O)C(O)=CC=C2)[C@@H](O)[C@H]1O.*N[C@@H](COP(=O)([O-])OCC(C)(C)[C@@H](O)C(=O)NCCC(=O)NCCS)C(*)=O>>*N[C@@H](COP(=O)([O-])OCC(C)(C)[C@@H](O)C(=O)NCCC(=O)NCCSC(=O)C1=C(O)C(O)=CC=C1)C(*)=O.NC1=NC=NC2=C1N=CN2[C@@H]1O[C@H](COP(=O)([O-])[O-])[C@@H](O)[C@H]1O.[H+]
Status: approved, chemically balanced.

Enzymes curated in Swiss-Prot (2 proteins, 2 organisms):
- Escherichia coli (strain K12): entE, Enterobactin synthase component E (P10378; experimental; PMID:10688898, PMID:16567620, PMID:19852513, PMID:20359185, PMID:20845982, PMID:9214294, PMID:9485415)
- Escherichia coli O157:H7: entE, Enterobactin synthase component E (Q8XBV3; by similarity)

Literature: PMID:9214294, PMID:20845982, PMID:19852513, PMID:20359185, PMID:10688898, PMID:9485415, PMID:16567620

These participants make up RHEA:48604: 2,3-dihydroxybenzoyl-5'-AMP + holo-[ACP] = 2,3-dihydroxybenzoyl-[ACP] + AMP + H(+)
Cross-references: MetaCyc RXN-10991; MetaCyc RXN-19446; MetaCyc RXN-19449; EcoCyc RXN0-6442; MetaCyc RXN0-6442; KEGG R12776
Comment: RHEA:48604 part of RHEA:61652
